# Prenyltransferase
Organism: Homo sapiens
Source: UniProt keyword, keyword

Members (7):
- FNTA, FNTB, PGGT1B, PTAR1, RABGGTA, RABGGTB, UBIAD1